transposase, IS30 family
KEGG ortholog K07482

## Functional classification
KEGG Orthology (KO) > Not Included in Pathway or Brite > Unclassified: genetic information processing > Replication and repair

## Genes in model organisms
Escherichia coli K-12 MG1655: insI1, insI2, insI3
Mycobacterium tuberculosis H37Rv: Rv3191c

## Cross-references
COG: COG2826
